TREH
Type: protein
Organism: Homo sapiens
Identifier: O43280
Protein name: Trehalase

Curated causal relations that act on it:
- CDK1 (Cyclin-dependent kinase 1) up-regulates the activity of TREH by phosphorylation.
  Evidence (PMID 31468142; Homo sapiens): Ewald et al. reported that at the G1/S transition, cyclin-dependent kinase 1 (CDK1) phosphorylates and activates the neutral trehalase (NTH1) to funnel trehalose into glycolysis (Ewald et al. xref ).